EC 3.4.21.5, thrombin (SABIO-RK enzyme)
Other names: fibrinogenase; thrombase; thrombofort; topical; thrombin-C; tropostasin; activated blood-coagulation factor II; blood-coagulation factor IIa; factor IIa; E thrombin; beta-thrombin; gamma-thrombin
Class: Hydrolases > Acting on peptide bonds (peptide hydrolases) > Serine endopeptidases

Reactions measured:
- H2O + Fibrinogen <-> Fibrin + Fibrinopeptide B
- H2O + Fibrinogen <-> Fibrin + Fibrinopeptide A
- H2O + Coagulation Factor XIII <-> Peptide + Coagulation Factor XIIIa
- H2O + H-D-Ile-Pro-Arg-p-nitroanilide <-> 4-Nitroaniline + H-D-Ile-Pro-Arg
- H2O + t-Butyloxycarbonyl-Val-Pro-Arg-7-Amino-4-methylcoumarin <-> t-Butyloxycarbonyl-Val-Pro-Arg + 7-Amino-4-methylcoumarin
- H2O + p-Tosyl-L-arginine methyl ester <-> Methanol + p-Tosyl-L-arginine
- H2O + N-Benzoyl-L-arginine-4-nitroanilide <-> 4-Nitroaniline + N-Benzoyl-L-arginine
- H2O + Sar-Pro-Arg p-nitroanilide dihydrochloride <-> 4-Nitroaniline + Sar-Pro-Arg